EV-mediated chemoresistance in OSCC
Extracellular vesicles as regulators of chemotherapy resistance in oral squamous cell carcinoma. Shijing Pan, et al. Discov Oncol. 2026 Dec;17(NA). PMC13247003, F5

Mechanisms of EV-mediated chemoresistance in OSCC. A Drug efflux via ABC transporters (P-glycoprotein) on plasma membrane and EVs, with drug encapsulation in EVs. B Anti-apoptotic signaling through PI3K/AKT pathway pathway and NF-κB activation, inhibiting Bax; EV-transported miRNAs (e.g., miR-155) participate in regulation. C pH regulation showing vesicular acidification in endosomes causing drug sequestration; chloroquine acts as inhibitor. D DNA repair mechanisms: cisplatin-induced DNA damage and EV-mediated transport of repair proteins (APE1) enhancing NHEJ and HR. E Immune modulation: PD-L1-positive EVs interacting with T cells, inducing T cell apoptosis

Automatic matches of the figure's words to Homo sapiens gene names (unchecked): MIR155, TGFB1, TGFB2, TGFB3, FOXO3, ITK, SLC22A3
